Data on one enzyme class from the literature (BRENDA) (part 6 of 6)
Reaction: 2 ATP + L-glutamine + hydrogencarbonate + H2O = 2 ADP + phosphate + L-glutamate + Carbamoyl phosphate

Lund, L.; Fan, Y.; Shao, Q.; Gao, Y.; Raushel, F. Carbamate transport in carbamoyl phosphate synthetase: A theoretical and experimental investigation (2010), J. Am. Chem. Soc., 132, 3870-3878.
Organisms: Escherichia coli
Variants: A23F (migration of carbamate through the narrowest part of the carbamate tunnel is blocked. From the kinetic data the only reaction significantly affected by this mutation is the overall synthesis of carbamoyl phosphate (only 1.7% compared to wild-type)); A23F (mutant designed to block the migration of carbamate through the narrowest parts of the carbamate tunnel. Mutant retains 1.7% of the catalytic activity for the synthesis of carbamoyl phosphate relative to the wild type CPS); A23K (A23K mutation decreases the glutamine-dependent ATPase activity by an order of magnitude. While there is a decrease in the rate of carbamoyl phosphate formation, the enzyme utilizes two molecules of ATP for every molecule of carbamoyl phosphate synthesized); G575F (mutant designed to block the migration of carbamate through the narrowest parts of the carbamate tunnel. Mutant retains 3.8% of the catalytic activity for the synthesis of carbamoyl phosphate relative to the wild type CPS); G575F (mutation to G575 does not exhibit significant pertubations to the kinetic constants of the partial reactions, G575F mutant has a 50fold reduction in the rate of carbamoyl phosphate formation (attributed to the restricted passage of carbamate through the tunnel). The insertion of a larger phenylalanine side chain is anticipated to create a more efficient blockage of the tunnel. Of the mutants made in the carbamate tunnel, G575F is the most efficacious at blocking the passage of carbamate without disrupting any of the active sites); G575K (mutation to G575 does not exhibit significant pertubations to the kinetic constants of the partial reactions, mutant has similar catalytic properties as the wild-type protein, suggesting that the conformational change of Arg-848 may not be crucial for the transport of carbamate); I18W/A23F/C24F (triple mutant I18W/A23F/C24F is made to disrupt the water pocket that may facilitate the passage of carbamate through the carbamate tunnel. This mutant significantly hinders the overall rate of carbamoyl phosphate synthesis and it diminishes all of the other partial reactions); L648E (mutant shows no detectable rate of carbamoyl phosphate formation. Little effect on the rates of all partial reactions is observed. Thus the reactions at the small subunit and the carboxy phosphate active sites remains unperturbed. The L648E mutant exhibits a 10fold drop in the rate of the glutaminase reaction which is due to the uncoupling between the carboxy phosphate and glutaminase active sites); L720E (the rates for both the glutamine- and HCO3--dependent ATPase reactions are largely unaffected by the mutation. The rate of the partial ATP-synthesis reaction is decreased 4fold. These perturbations may be due to an altered active site environment which diminishes the rate ADP phosphorylation by carbamoyl phosphate. No carbamoyl phosphate formation is detected. Mutant can structurally block the exit of the carbamate tunnel although the presence of the glutamate also weakens the assistance of Arg-848 during the synthesis of carbamoyl phosphate); M174E (mutant has significant reductions in the rates of the ATPase and carbamoyl phosphate synthesis reactions. Mutation does not affect the rate of the partial ATP synthesis reaction); M174E/M378E (catalytic properties of the double mutant, M174E/M378E, are similar to the single mutants with regard to the various partial reactions. Double mutant is unable to synthesize carbamoyl phosphate); M378E (mutant has significant reductions in the rates of the ATPase and carbamoyl phosphate synthesis reactions. Mutation does not affect the rate of the partial ATP synthesis reaction); M911E (the rate for both the glutamine- and HCO3--dependent ATPase reactions are largely unaffected by the mutation. The rate of the partial ATP-synthesis reaction is virtually undetectable. This perturbation may be due to an altered active site environment which diminishes the rate ADP phosphorylation by carbamoyl phosphate. Only limited carbamoyl phosphate formation is detected with mutant M911E. M911E mutant can structurally block the exit of the carbamate tunnel although the presence of glutamate also weakens the assistance of Arg-848 during the synthesis of carbamoyl phosphate)
Crystal structure: molecular dynamics simulation. Carbamate, the product of the reaction involving ATP, bicarbonate, and ammonia, must be delivered from the site of formation to the site of utilization by traveling nearly 40 A within the enzyme. The tunnel is composed of three continuous water pockets and two narrow connecting parts, near residues A23 and G575. The two narrow parts render two free energy barriers of 6.7 and 8.4 kcal/mol, respectively. Three water pockets are filled with about 21, 9, and 9 waters, respectively, and the corresponding relative free energies of carbamate residing in these free energy minima are 5.8, 0, and 1.6 kcal/mol, respectively. The release of phosphate into solution at the site for the formation of carbamate allows the side chain of R306 to rotate toward E25, E383, and E604. This rotation is virtually prohibited by a barrier of at least 23 kcal/mol when phosphate remains bound. This conformational change not only opens the entrance of the tunnel but also shields the charge-charge repulsion from the three glutamate residues when carbamate passes through the tunnel
Cloning: expressed in Escherichia coli

Purcarea, C.; Evans, D.R.; Herve, G. Channeling of carbamoyl phosphate to the pyrimidine and arginine biosynthetic pathways in the deep sea hyperthermophilic archaeon Pyrococcus abyssi (1999), J. Biol. Chem., 274, 6122-6129.
Organisms: Pyrococcus abyssi
Natural substrates and products: ATP + L-glutamine + HCO3- + H2O -> 2 ADP + phosphate + L-glutamate + carbamoyl phosphate (there is no preferential partitioning of carbamoyl phosphate between the arginine and pyrimidine biosynthetic pathways. Channeling must occur during the dynamic association of coupled enzymes pairs. The interaction of carbamoyl-phosphate synthetase/aspartate transcarbamoylase is demonstrated by the unexpectedly weak inhibition of the coupled reaction by the bisubstrate analog, N-(phosphonacetyl)-L-aspartate. In the coupled reaction, the effective concentration of carbamoyl phosphate in the vicinity of the aspartate transcarbamoylase active site is 96fold higher than the concentration in the bulk phase. Channeling probably plays an essential role in protecting this very unstable intermediate of metabolic pathways performing at extreme temperatures)
Inhibitors (-): N-(phosphonacetyl)-L-aspartate (there is no preferential partitioning of carbamoyl phosphate between the arginine and pyrimidine biosynthetic pathways. Channeling must occur during the dynamic association of coupled enzymes pairs. The interaction of carbamoyl-phosphate synthetase/aspartate transcarbamoylase is demonstrated by the unexpectedly weak inhibition of the coupled reaction by the bisubstrate analog, N-(phosphonacetyl)-L-aspartate)
Temperature optimum: 37 °C (assay at)

Grogan, D.W.; Gunsalus, R.P. Sulfolobus acidocaldarius synthesizes UMP via a standard de novo pathway: results of biochemical-genetic study (1993), J. Bacteriol., 175, 1500-1507.
Organisms: Sulfolobus acidocaldarius, Sulfolobus acidocaldarius DG6 / ATCC 49426
Natural substrates and products: 2 ATP + L-glutamine + HCO3- + H2O + H+ -> 2 ADP + phosphate + L-glutamate + carbamoyl phosphate (a single carbamoyl phosphate synthetase supplies both the pyrimidine and arginine pathways of this organism) [Sulfolobus acidocaldarius, Sulfolobus acidocaldarius DG6 / ATCC 49426]
Substrates and products: 2 ATP + L-glutamine + HCO3- + H2O + H+ -> 2 ADP + phosphate + L-glutamate + carbamoyl phosphate [Sulfolobus acidocaldarius, Sulfolobus acidocaldarius DG6 / ATCC 49426]
Function: physiological function (a single carbamoyl phosphate synthetase supplies both the pyrimidine and arginine pathways of this organism) [Sulfolobus acidocaldarius]
Temperature optimum: 55 °C (assay at) [Sulfolobus acidocaldarius]

Fang, H.; Liu, H.; Chen, N.; Zhang, C.; Xie, X.; Xu, Q. Site-directed mutagenesis studies on the uridine monophosphate binding sites of feedback inhibition in carbamoyl phosphate synthetase and effects on cytidine production by Bacillus amyloliquefaciens (2013), Can. J. Microbiol., 59, 374-379.
Organisms: Bacillus amyloliquefaciens, Bacillus amyloliquefaciens CYT1
Natural substrates and products: ATP + L-glutamine + HCO3- + H2O -> ADP + phosphate + L-glutamate + carbamoyl phosphate [Bacillus amyloliquefaciens, Bacillus amyloliquefaciens CYT1]
Cofactors: ATP [Bacillus amyloliquefaciens]
Inhibitors (-): UMP [Bacillus amyloliquefaciens]
IC50: 0.004 mM for UMP (wild type enzyme, in 50 mM HEPES (pH 7.5), at 37°C) [Bacillus amyloliquefaciens]; 0.0907 mM for UMP (mutant enzyme T941F, in 50 mM HEPES (pH 7.5), at 37°C) [Bacillus amyloliquefaciens]; 0.1504 mM for UMP (mutant enzyme T970A, in 50 mM HEPES (pH 7.5), at 37°C) [Bacillus amyloliquefaciens]; 0.2 mM for UMP (mutant enzyme K986I, in 50 mM HEPES (pH 7.5), at 37°C) [Bacillus amyloliquefaciens]
KM: 0.23 mM for L-glutamine (wild type enzyme, in 50 mM HEPES (pH 7.5), at 37°C) [Bacillus amyloliquefaciens]; 0.26 mM for L-glutamine (mutant enzyme T970A, in 50 mM HEPES (pH 7.5), at 37°C) [Bacillus amyloliquefaciens]; 0.28 mM for L-glutamine (mutant enzyme T941F, in 50 mM HEPES (pH 7.5), at 37°C) [Bacillus amyloliquefaciens]; 0.3 mM for L-glutamine (mutant enzyme K986I, in 50 mM HEPES (pH 7.5), at 37°C) [Bacillus amyloliquefaciens]; 0.45 mM for L-glutamine (mutant enzyme T941F/K986I, in 50 mM HEPES (pH 7.5), at 37°C) [Bacillus amyloliquefaciens]; 0.5 mM for L-glutamine (mutant enzyme T941F/T970A/K986I, in 50 mM HEPE (pH 7.5), at 37°C) [Bacillus amyloliquefaciens]
Variants: K986I (the substrate kinetics (Km for L-glutamine) increases nearly 1.3fold compared to the wild type enzyme) [Bacillus amyloliquefaciens]; T941F (the substrate kinetics (Km for L-glutamine) increases nearly 1.2fold compared to the wild type enzyme) [Bacillus amyloliquefaciens]; T941F/K986I (the substrate kinetics (Km for L-glutamine) increases nearly 1.96fold compared to the wild type enzyme) [Bacillus amyloliquefaciens]; T941F/T970A/K986I (the substrate kinetics (Km for L-glutamine) increases nearly 2.17fold compared to the wild type enzyme) [Bacillus amyloliquefaciens]; T970A (the substrate kinetics (Km for L-glutamine) increases nearly 1.1fold compared to the wild type enzyme) [Bacillus amyloliquefaciens]
Subunits: homotrimer (2 * 40000, SDS-PAGE) [Bacillus amyloliquefaciens]
Molecular weight: 40000 Da (2 * 40000, SDS-PAGE) [Bacillus amyloliquefaciens]; 120000 Da (gel filtration) [Bacillus amyloliquefaciens]
Cloning: expressed in Escherichia coli BL21 (DE3) cells [Bacillus amyloliquefaciens]
Purification: Ni2+-charged HisTrap column column chromatography [Bacillus amyloliquefaciens]

Weerasinghe, S.V.; Jang, Y.J.; Fontana, R.J.; Omary, M.B. Carbamoyl phosphate synthetase-1 is a rapid turnover biomarker in mouse and human acute liver injury (2014), Am. J. Physiol. Gastrointest. Liver Physiol., 307, G355-G364 .
Organisms: Homo sapiens, Mus musculus
Localisation: mitochondrion [Mus musculus, Homo sapiens]
Source tissue: hepatocyte (primary mouse hepatocytes release CPS1 during Fas ligand-induced apoptotic injury, and CPS1 is detected in hepatocytes upon hypoosmotic stress) [Mus musculus]; not detected in ductal cells [Mus musculus]; serum (CPS1 is detected in mouse serum upon acute challenge with Fas-ligand or acetaminophen, or in sera of mice chronically fed the hepatotoxin 3,5-diethoxycarbonyl-1,4-dihydrocollidine. Half-life in serum is about 126 min) [Mus musculus]; serum (serum samples from patients with acute liver failure due to acetaminophen, Wilson disease, or ischemia show readily detectable CPS1 that i not observed in patients with chronic viral hepatitis or in control donors. CPS1 rapidly decreases to undetectable levels in sera of patients with acetaminophen-related acute liver failure who ultimately recover) [Homo sapiens]
Application: medicine (serum samples from patients with acute liver failure due to acetaminophen, Wilson disease, or ischemia show readily detectable CPS1 that i not observed in patients with chronic viral hepatitis or in control donors. CPS1 rapidly decreases to undetectable levels in sera of patients with acetaminophen-related acute liver failure who ultimately recover) [Homo sapiens]

Coxam, B.; Neyt, C.; Grassini, D.R.; Le Guen, L.; Smith, K.A.; Schulte-Merker, S.; Hogan, B.M. Carbamoyl-phosphate synthetase 2, aspartate transcarbamylase, and dihydroorotase (cad) regulates Notch signaling and vascular development in zebrafish (2015), Dev. Dyn., 244, 1-9 .
Organisms: Danio rerio
Variants: P1850T (mutation affects a conserved residue in the linker region of Cad. Mutant animals display reduced lymphatic vessel development and hyperbranching arteries, reminiscent of Notch pathway mutants. Notch signaling is significantly reduced in the mutants)

Liu, X.; Cai, Y.; Zhang, X.; Zhang, H.; Zheng, X.; Zhang, Z. Carbamoyl phosphate synthetase subunit MoCpa2 affects development and pathogenicity by modulating arginine biosynthesis in Magnaporthe oryzae (2016), Front. Microbiol., 7, 2023 .
Organisms: Pyricularia oryzae, Pyricularia oryzae ATCC MYA-4617
Function: physiological function (gene deletion mutants are complemented by arginine but not ornithine. The Cpa2 deletion mutant exhibits defects in asexual development and pathogenicity but not appressorium formation. The invasive hyphae of the mutant are restricted mainly to the primary infected cells. The mutant is unable to induce a plant defense response and has the ability to scavenge ROS during pathogen-plant interactions. The ATP grasp domain and each CPS domain are indispensable for the proper localization and full function of Cpa2) [Pyricularia oryzae]
Localisation: mitochondrion [Pyricularia oryzae]
Variants: phenotype of deletion mutants lacking the ATP domain or GPS1 or GPS2 domain is similar to mutants lacking the entire gene. Presence of 2.5 mM exogenous arginine can restore the defects of each transformant [Pyricularia oryzae]

Cox, J.; LaMora, A.; Johnson, S.; Voigt, M. Novel role for carbamoyl phosphate synthetase 2 in cranial sensory circuit formation (2014), Int. J. Dev. Neurosci., 33, 41-48 .
Organisms: Danio rerio
Variants: mutant allele sl23 is a 20 bp deletion in exon 5 of the carbamoyl-phosphate synthetase 2-aspartate transcarbamylase-dihydroorotase corresponding to aa 170-175 of the wild-type protein. In the embryos, axons arising from the epibranchial sensory ganglia do not form their stereotypical terminal fields in the hindbrain. The embryos also have small eyes and deformed jaws. Mutants do not exhibit elevated cell death, or gross morphological changes, in their hindbrains. Interference with glycosylation via tunicamycin treatment mimicks the phenotype

Sato, T.; Akasu, H.; Shimono, W.; Matsu, C.; Fujiwara, Y.; Shibagaki, Y.; Heard, J.J.; Tamanoi, F.; Hattori, S. Rheb protein binds CAD (carbamoyl-phosphate synthetase 2, aspartate transcarbamoylase, and dihydroorotase) protein in a GTP- and effector domain-dependent manner and influences its cellular localization and carbamoyl-phosphate synthetase (CPSase) activity (2015), J. Biol. Chem., 290, 1096-1105 .
Organisms: Homo sapiens
Function: physiological function (small GTPases Rheb1 and Rheb2 bind to CAD. Binding is more pronounced with Rheb2 than with Rheb1. Rheb binds CAD in a GTP- and effector domain-dependent manner. Rheb binds at the C-terminal region of the carbamoyl-phosphate synthetase domain and not in the dihydroorotase and aspartate transcarbamoylase domains. Rheb stimulates carbamoyl-phosphate synthetase activity of CAD in vitro. Expression of Rheb leads to increased accumulation of CAD on lysosomes)
Localisation: cytosol (presence in the cytosol surrounding the nucleus, plus partial localization in the lysosome); lysosome (coexpression of small GTPase Rheb with CAD leads to increased accumulation of CAD on lysosomes); nucleus (both a farnesyltransferase inhibitor that blocks membrane association of Rheb and knockdown of Rheb mislocalize CAD to the nucleus)
Source tissue: HEK-293T cell

Enzyme: EC 6.3.5.5: carbamoyl-phosphate synthase (glutamine-hydrolysing).
Lund 2010, Names used: Carbamoylphosphate synthetase; CPS
Purcarea 1999, Names used: carbamoyl-phosphate synthetase; CPSase
Grogan 1993, Names used: carbamoyl phosphate synthetase [Sulfolobus acidocaldarius]; CPS [Sulfolobus acidocaldarius]
Fang 2013, Names used: carbamoyl phosphate synthetase [Bacillus amyloliquefaciens]; CPS [Bacillus amyloliquefaciens]
Weerasinghe 2014, Names used: CPS1 [Mus musculus, Homo sapiens]
Coxam 2015, Protein: Q5EI67 (trifunctional carbamoyl-phosphate synthetase 2, aspartate transcarbamylase, and dihydroorotase)
Liu 2016, Protein: MGG_04503 (G4MS82) [Pyricularia oryzae, Pyricularia oryzae ATCC MYA-4617]
Liu 2016, Names used: CPA2 [Pyricularia oryzae]; MGG_04503 [Pyricularia oryzae]
Cox 2014, Protein: Q5EI67
Cox 2014, Names used: CAD
Sato 2015, Protein: CAD (P27708) (gene encodes four enzymatic activities of the pyrimidine pathway, i.e. GATase, CPSase, ATCase and DHOase)
Sato 2015, Names used: CAD